The main findings of the study
Thrombospondin 1 protects pancreatic β-cells from lipotoxicity via the PERK–NRF2 pathway. Daniel A Cunha, et al. Cell Death Differ. 2016 Dec;23(12):1995-2006. PMC5136495, Figure 8

Schematic representation of the main findings of the study. Palmitate-induced PERK/NRF2 signaling protects from oxidative stress. This protective pathway is disrupted by loss of THBS1 expression, exacerbating oxidative stress and apoptosis. ER denotes endoplasmic reticulum

Candidate Mus musculus genes, from OCR of the figure and alias matching: Thbs1, 106821731, Gstm1
